# Heat shock protein 70
Organism: Homo sapiens
Source: UniProt family, family

Members (17):
- HSPA12A, HSPA12B, HSPA13, HSPA14, HSPA1A, HSPA1B, HSPA1L, HSPA2, HSPA4, HSPA4L, HSPA5, HSPA6, HSPA7, HSPA8, HSPA9, HSPH1, HYOU1